Terpenoid backbone biosynthesis in Streptomyces coelicolor A3(2)
Subsystem of Sco-GEM, a genome-scale metabolic model of Streptomyces coelicolor A3(2). It holds 5 reactions and 4 genes.
The model file names no subsystems; reactions are grouped by the subsystem or pathway that their identifiers have in BiGG, VMH, KEGG or MetaCyc, so a group may be only a fragment of its pathway.

1. hydroxymethylglutaryl-CoA lyase (HMGL), EC 4.1.3.4
   Hydroxymethylglutaryl-CoA -> Acetoacetate + Acetyl-CoA  (cytoplasm)
   Genes: SCO2778

2. isopentenyl-diphosphate:ferredoxin oxidoreductase (IDPS2), EC 1.17.7.4
   2 Reduced ferredoxin + 1-hydroxy-2-methyl-2-(E)-butenyl 4-diphosphate + 2 H+ -> 2 Oxidized ferredoxin + H2O + Isopentenyl diphosphate  (cytoplasm)
   Genes: ispH [SCO5058]

3. E,Z-farnesyl diphosphate synthase (FARNDPPS), EC 2.5.1.68
   Geranyl diphosphate + Isopentenyl diphosphate -> (2Z,6E)-farnesyldiphosphate + Diphosphate  (cytoplasm)
   Genes: G_SCO3858 [SCO3858]

4. geranylgeranyltranstransferase (GGTT), EC 2.5.1.81
   Geranylgeranyl diphosphate + Isopentenyl diphosphate -> all-trans-Pentaprenyl diphosphate + Diphosphate  (cytoplasm)
   Genes: SCD20.01 [SCO4583]

5. trans-pentaprenyltranstransferase (PPTT), EC 2.5.1.-
   Isopentenyl diphosphate + all-trans-Pentaprenyl diphosphate -> all-trans-Hexaprenyl diphosphate + Diphosphate  (cytoplasm)
   Genes: SCD20.01 [SCO4583]

Genes: G_SCO3858, SCD20.01, SCO2778, ispH